Kirrel2 (MGI:MGI:2442334)
Organism: Mus musculus
Type: Gene Ontology causal activity model

Annotated activities:
- Kirrel2 acts causally upstream of or within negative regulation of protein phosphorylation [genetic interaction: PMID 21306299]
- Kirrel2 acts causally upstream of or within cell-cell adhesion [genetic interaction: PMID 21306299]
- Kirrel2 has protein binding; input Nphp1 [physical interaction: PMID 20233749]
Other statements:
- Kirrel2 (located in cell-cell junction) [direct assay: PMID 21306299]
- Kirrel2 (located in slit diaphragm (part of podocyte)) [direct assay: PMID 21306299]